Caption: Proposed biosynthetic scheme for the chromophore and pentasaccharide portions of MmA. Letters G-H in shaded rectangle mark lipid-phosphoglycerate moiety of MmA. MoeGTn represents any of 4 Moe Gtfs (MoeGT2-5). UDP-GlcNAc = UDP-N-acetyl glucosamine; UDP-Glc = UDP-glucose; UDP-GlcA/UDP-GalA = UDP-glucuronic acid/UDP-galacturonic acid.
Paper: A Streamlined Metabolic Pathway For the Biosynthesis of Moenomycin A. Bohdan Ostash, et al. Chem Biol. ;14(3):257-267. PMC1936435, F4
Pathway figure: Proposed biosynthetic scheme for the chromophore and pentasaccharide portions of MmA
